FOXK1 (Homo sapiens): relations recorded in Comparative Toxicogenomics Database
Pathway Commons computed the links between genes from records about chemicals. Many just mean that two genes share a chemical or a treatment in the cited papers.

FOXK1 has its expression controlled by ESR2 [PMID 20404318]; NOG [PMID 27188386].
FOXK1 has its state changed by AQP7 [PMID 11972053, 32406909]; AQP9 [PMID 11972053, 19341753, 32406909]; AS3MT [PMID 28537708, 32406909]; CTSL [PMID 23968587, 32406909]; GSTO1 [PMID 16930657, 32406909]; OGA; PNP [PMID 12928150, 19248796, 32406909]; SLCO1B1 [PMID 16479312, 32406909].
FOXK1 is affected by 17beta-estradiol [PMID 20404318]; 5-aza-2'-deoxycytidine [PMID 17891453]; Arsenic [PMID 25304211]; Delta(9)-tetrahydrocannabinol [PMID 29691375]; FR900359 [PMID 37730182]; Mercury [PMID 19937285]; acrolein [PMID 32699268]; all-trans-retinoic acid [PMID 33167477]; alpha-pinene [PMID 32699268]; amosite asbestos [PMID 29626692]; arsenite(3-) [PMID 32406909]; avobenzone [PMID 31016361]; benzo[a]pyrene [PMID 20064835, 27901495]; butanal [PMID 26079696]; cadmium atom [PMID 35301059]; caffeine [PMID 35688186]; calcitriol [PMID 16002434]; cisplatin [PMID 27594783]; coumarin [PMID 35688186]; crocidolite asbestos [PMID 29626692]; cyclosporin A [PMID 25562108]; dicrotophos [PMID 28302478]; dorsomorphin [PMID 27188386]; enzyme inhibitor [PMID 23301498]; lead(0) [PMID 28903495].
FOXK1 is affected by methylmercury chloride [PMID 28001369]; ozone [PMID 32699268]; paracetamol [PMID 21420995, 22230336, 33387578]; sunitinib [PMID 31533062]; trichostatin A [PMID 17891453, 24935251, 26272509, 27188386]; valproic acid [PMID 17292431, 23179753, 25979313, 26272509, 27188386, 29154799]; volatile organic compound [PMID 32699268]; xylitol [PMID 32275922].
FOXK1 is in a complex with G3BP1.